Type: chemical
Organism: Homo sapiens

Targets:
1. [this chemical] up-regulates GPR119 by chemical activation. Other
2. [this chemical] up-regulates the activity of GPR119 by chemical activation. PMID 31160049

Regulator: GSK1292263
Identifier: CID:24996872